4-((3-bromophenyl)amino)-6,7-dimethoxyquinazoline
Cricetulus griseus, Comparative Toxicogenomics Database, MeSH C088860

Interactions in context:
- 4-((3-bromophenyl)amino)-6,7-dimethoxyquinazoline inhibits the reaction [[Clioquinol binds to Copper] which results in increased degradation of APP protein modified form] (PMID 18346929)
- 4-((3-bromophenyl)amino)-6,7-dimethoxyquinazoline inhibits the reaction [[Copper binds to Clioquinol] which results in increased phosphorylation of EGFR protein] (PMID 18346929)
- [4-((3-bromophenyl)amino)-6,7-dimethoxyquinazoline results in decreased activity of EGFR protein] results in decreased susceptibility to [Copper binds to Clioquinol] (PMID 18346929)
- 4-((3-bromophenyl)amino)-6,7-dimethoxyquinazoline results in decreased phosphorylation of and results in decreased activity of EGFR protein (PMID 18346929)
- 4-((3-bromophenyl)amino)-6,7-dimethoxyquinazoline inhibits the reaction [[Clioquinol binds to Copper] which results in increased phosphorylation of MAPK1 protein] (PMID 18346929)
- 4-((3-bromophenyl)amino)-6,7-dimethoxyquinazoline inhibits the reaction [[Clioquinol binds to Copper] which results in increased phosphorylation of MAPK3 protein] (PMID 18346929)
